Protein Kinase Inhibitors (part 1 of 2)
Homo sapiens, Comparative Toxicogenomics Database, MeSH D047428

Protein Kinase Inhibitors results in decreased activity of protein:
- IRAK4 (PMID 28003376)
- MALT1 (PMID 21173233)
- MAPK14 (PMID 27807932)
- SRPK1 (PMID 35568131)

Protein Kinase Inhibitors results in decreased expression of protein:
- BCL2L1, CFLAR, TNFAIP3 (PMID 21173233)

Protein Kinase Inhibitors results in increased cleavage of protein:
- CASP3, PARP1 (PMID 21878655)

Protein Kinase Inhibitors results in decreased expression of mRNA:
- IFIT1, MX1 (PMID 28003376)

Protein Kinase Inhibitors results in increased expression of protein modified form:
- CASP3 (PMID 29105997)

Protein Kinase Inhibitors results in decreased phosphorylation of protein:
- EEF2 (PMID 25330770)

Protein Kinase Inhibitors results in increased phosphorylation of protein:
- H2AX (PMID 21878655)

Protein Kinase Inhibitors results in increased expression of:
- ULBP1 (PMID 21499124)

Interactions in context:
- Protein Kinase Inhibitors inhibits the reaction [FASN protein results in increased expression of ACACA mRNA] (PMID 26670611)
- Protein Kinase Inhibitors inhibits the reaction [gardiquimod results in increased expression of ACSL1 mRNA] (PMID 28003376)
- Protein Kinase Inhibitors inhibits the reaction [gardiquimod results in increased expression of ADAM17 mRNA] (PMID 28003376)
- Protein Kinase Inhibitors inhibits the reaction [FASN protein results in increased expression of ADIPOQ mRNA] (PMID 26670611)
- Protein Kinase Inhibitors inhibits the reaction [gardiquimod results in decreased expression of ADK mRNA] (PMID 28003376)
- Protein Kinase Inhibitors inhibits the reaction [gardiquimod results in increased expression of ALCAM mRNA] (PMID 28003376)
- Protein Kinase Inhibitors inhibits the reaction [gardiquimod results in increased expression of ANGPTL4 mRNA] (PMID 28003376)
- Protein Kinase Inhibitors inhibits the reaction [gardiquimod results in increased expression of ANKRD22 mRNA] (PMID 28003376)
- Protein Kinase Inhibitors inhibits the reaction [gardiquimod results in increased expression of ARHGAP24 mRNA] (PMID 28003376)
- Protein Kinase Inhibitors inhibits the reaction [FASN protein affects the localization of ARRB1 protein] (PMID 26670611)
- Protein Kinase Inhibitors inhibits the reaction [gardiquimod results in decreased expression of ASAH1 mRNA] (PMID 28003376)
- Protein Kinase Inhibitors inhibits the reaction [gardiquimod results in decreased expression of ASGR2 mRNA] (PMID 28003376)
- Protein Kinase Inhibitors inhibits the reaction [gardiquimod results in increased expression of BATF mRNA] (PMID 28003376)
- Protein Kinase Inhibitors inhibits the reaction [gardiquimod results in increased expression of BCAP29 mRNA] (PMID 28003376)
- Protein Kinase Inhibitors inhibits the reaction [gardiquimod results in increased expression of BCL2A1 mRNA] (PMID 28003376)
- Protein Kinase Inhibitors inhibits the reaction [Doxorubicin results in decreased expression of BCL2L1 protein] (PMID 29105997)
- Protein Kinase Inhibitors inhibits the reaction [MAP3K20 protein results in decreased expression of BCL2L1 protein] (PMID 29105997)
- Protein Kinase Inhibitors inhibits the reaction [gardiquimod results in increased expression of BCL2L11 mRNA] (PMID 28003376)
- Protein Kinase Inhibitors inhibits the reaction [gardiquimod results in increased expression of BCL2L14 mRNA] (PMID 28003376)
- Protein Kinase Inhibitors inhibits the reaction [MAP3K20 protein results in increased expression of CASP3 protein modified form] (PMID 29105997)
- Protein Kinase Inhibitors inhibits the reaction [gardiquimod results in increased expression of CCL4L1 mRNA] (PMID 28003376)
- Protein Kinase Inhibitors inhibits the reaction [gardiquimod results in increased expression of CCR2 mRNA] (PMID 28003376)
- Protein Kinase Inhibitors inhibits the reaction [gardiquimod results in increased expression of CCR5 mRNA] (PMID 28003376)
- Protein Kinase Inhibitors inhibits the reaction [gardiquimod results in increased expression of CD274 mRNA] (PMID 28003376)
- Protein Kinase Inhibitors inhibits the reaction [gardiquimod results in decreased expression of CD300LF mRNA] (PMID 28003376)
- Protein Kinase Inhibitors inhibits the reaction [gardiquimod results in increased expression of CD38 mRNA] (PMID 28003376)
- Protein Kinase Inhibitors inhibits the reaction [gardiquimod results in increased expression of CD40 mRNA] (PMID 28003376)
- Protein Kinase Inhibitors inhibits the reaction [gardiquimod results in decreased expression of CD79A mRNA] (PMID 28003376)
- Protein Kinase Inhibitors inhibits the reaction [gardiquimod results in decreased expression of CD79B mRNA] (PMID 28003376)
- Protein Kinase Inhibitors inhibits the reaction [gardiquimod results in increased expression of CD80 mRNA] (PMID 28003376)
- Protein Kinase Inhibitors inhibits the reaction [gardiquimod results in decreased expression of CD9 mRNA] (PMID 28003376)
- Protein Kinase Inhibitors inhibits the reaction [gardiquimod results in decreased expression of CD93 mRNA] (PMID 28003376)
- Protein Kinase Inhibitors inhibits the reaction [gardiquimod results in decreased expression of CDA mRNA] (PMID 28003376)
- Protein Kinase Inhibitors inhibits the reaction [gardiquimod results in increased expression of CES1 mRNA] (PMID 28003376)
- Protein Kinase Inhibitors inhibits the reaction [gardiquimod results in increased expression of CFB mRNA] (PMID 28003376)
- Protein Kinase Inhibitors inhibits the reaction [gardiquimod results in increased expression of CFL2 mRNA] (PMID 28003376)
- Protein Kinase Inhibitors inhibits the reaction [gardiquimod results in decreased expression of CLEC10A mRNA] (PMID 28003376)
- Protein Kinase Inhibitors inhibits the reaction [gardiquimod results in decreased expression of CLEC7A mRNA] (PMID 28003376)
- Protein Kinase Inhibitors inhibits the reaction [gardiquimod results in increased expression of CMAH mRNA] (PMID 28003376)
- Protein Kinase Inhibitors inhibits the reaction [gardiquimod results in increased expression of CMTM8 mRNA] (PMID 28003376)
- Protein Kinase Inhibitors inhibits the reaction [gardiquimod results in increased expression of CPD mRNA] (PMID 28003376)
- Protein Kinase Inhibitors inhibits the reaction [gardiquimod results in increased expression of CPM mRNA] (PMID 28003376)
- Protein Kinase Inhibitors inhibits the reaction [gardiquimod results in increased expression of CR2 mRNA] (PMID 28003376)
- Protein Kinase Inhibitors inhibits the reaction [Biological Products results in increased expression of CXCL10 mRNA] (PMID 24471457)
- Protein Kinase Inhibitors inhibits the reaction [Biological Products results in increased expression of CXCL10 protein] (PMID 24471457)
- [Protein Kinase Inhibitors results in decreased activity of IRAK4 protein] inhibits the reaction [resiquimod promotes the reaction [IRF5 protein binds to CXCL10 promoter]] (PMID 28924041)
- Protein Kinase Inhibitors inhibits the reaction [IL1B protein results in increased expression of CXCL8 protein] (PMID 28003376)
- Protein Kinase Inhibitors inhibits the reaction [Ozone results in increased expression of CXCL8 protein] (PMID 25303742)
- Protein Kinase Inhibitors inhibits the reaction [Biological Products results in increased expression of CXCL9 mRNA] (PMID 24471457)
- Protein Kinase Inhibitors inhibits the reaction [Biological Products results in increased expression of CXCL9 protein] (PMID 24471457)
- Protein Kinase Inhibitors inhibits the reaction [gardiquimod results in decreased expression of CYP1B1 mRNA] (PMID 28003376)
- Protein Kinase Inhibitors inhibits the reaction [gardiquimod results in increased expression of DNAAF1 mRNA] (PMID 28003376)
- Protein Kinase Inhibitors inhibits the reaction [gardiquimod results in decreased expression of DNASE1L1 mRNA] (PMID 28003376)
- Protein Kinase Inhibitors inhibits the reaction [gardiquimod results in increased expression of EBI3 mRNA] (PMID 28003376)
- Protein Kinase Inhibitors inhibits the reaction [gardiquimod results in decreased expression of EEIG2 mRNA] (PMID 28003376)
- Protein Kinase Inhibitors inhibits the reaction [Ozone results in increased phosphorylation of EGFR protein] (PMID 25303742)
- Protein Kinase Inhibitors inhibits the reaction [gardiquimod results in increased expression of EHD1 mRNA] (PMID 28003376)
- Protein Kinase Inhibitors inhibits the reaction [gardiquimod results in increased expression of ENPP2 mRNA] (PMID 28003376)
- Protein Kinase Inhibitors inhibits the reaction [gardiquimod results in decreased expression of EPHA4 mRNA] (PMID 28003376)
- Protein Kinase Inhibitors inhibits the reaction [gardiquimod results in increased expression of EPOP mRNA] (PMID 28003376)
- Protein Kinase Inhibitors inhibits the reaction [gardiquimod results in decreased expression of EREG mRNA] (PMID 28003376)
- Protein Kinase Inhibitors inhibits the reaction [gardiquimod results in increased expression of ETV3 mRNA] (PMID 28003376)
- Protein Kinase Inhibitors inhibits the reaction [gardiquimod results in increased expression of EXT1 mRNA] (PMID 28003376)
- Protein Kinase Inhibitors inhibits the reaction [gardiquimod results in increased expression of FABP5 mRNA] (PMID 28003376)
- mirdametinib inhibits the reaction [Protein Kinase Inhibitors inhibits the reaction [FASN protein results in increased expression of UCP1 protein]] (PMID 26670611)
- Protein Kinase Inhibitors inhibits the reaction [FASN protein results in decreased abundance of Adenosine Triphosphate] (PMID 26670611)
- Protein Kinase Inhibitors inhibits the reaction [FASN protein results in increased abundance of Fatty Acids, Nonesterified] (PMID 26670611)
- Protein Kinase Inhibitors inhibits the reaction [FASN protein results in increased abundance of Triglycerides] (PMID 26670611)
- Protein Kinase Inhibitors inhibits the reaction [FASN protein results in increased expression of FASN protein] (PMID 26670611)
- Protein Kinase Inhibitors inhibits the reaction [FASN protein results in increased expression of RETN mRNA] (PMID 26670611)
- Protein Kinase Inhibitors inhibits the reaction [FASN protein results in increased expression of UCP1 mRNA] (PMID 26670611)
- Protein Kinase Inhibitors inhibits the reaction [FASN protein results in increased expression of UCP1 protein] (PMID 26670611)
- Protein Kinase Inhibitors inhibits the reaction [gardiquimod results in decreased expression of FCAR mRNA] (PMID 28003376)
- Protein Kinase Inhibitors inhibits the reaction [gardiquimod results in increased expression of FFAR2 mRNA] (PMID 28003376)
- Protein Kinase Inhibitors inhibits the reaction [gardiquimod results in increased expression of FFAR3 mRNA] (PMID 28003376)
- Protein Kinase Inhibitors inhibits the reaction [gardiquimod results in increased expression of FLT1 mRNA] (PMID 28003376)
- Protein Kinase Inhibitors inhibits the reaction [gardiquimod results in increased expression of FLVCR2 mRNA] (PMID 28003376)
- Protein Kinase Inhibitors inhibits the reaction [tricarbonyldichlororuthenium (II) dimer results in increased phosphorylation of FOXO1 protein] (PMID 26385185)
- Protein Kinase Inhibitors inhibits the reaction [gardiquimod results in increased expression of FPR2 mRNA] (PMID 28003376)
- Protein Kinase Inhibitors inhibits the reaction [gardiquimod results in increased expression of FRMD3 mRNA] (PMID 28003376)
- Protein Kinase Inhibitors inhibits the reaction [gardiquimod results in decreased expression of FUCA1 mRNA] (PMID 28003376)
- Protein Kinase Inhibitors inhibits the reaction [gardiquimod results in increased expression of FXYD6 mRNA] (PMID 28003376)
- Protein Kinase Inhibitors inhibits the reaction [gardiquimod results in increased expression of GADD45B mRNA] (PMID 28003376)
- Protein Kinase Inhibitors inhibits the reaction [gardiquimod results in decreased expression of GAPT mRNA] (PMID 28003376)
- Protein Kinase Inhibitors inhibits the reaction [gardiquimod results in decreased expression of GAS7 mRNA] (PMID 28003376)
- Protein Kinase Inhibitors inhibits the reaction [gardiquimod results in increased expression of GCSAM mRNA] (PMID 28003376)
- Protein Kinase Inhibitors inhibits the reaction [gardiquimod results in decreased expression of GNG7 mRNA] (PMID 28003376)
- Protein Kinase Inhibitors inhibits the reaction [gardiquimod results in increased expression of GPR137B mRNA] (PMID 28003376)
- Protein Kinase Inhibitors inhibits the reaction [gardiquimod results in increased expression of GRK2 mRNA] (PMID 28003376)
- Protein Kinase Inhibitors inhibits the reaction [gardiquimod results in increased expression of HAMP mRNA] (PMID 28003376)
- Protein Kinase Inhibitors inhibits the reaction [gardiquimod results in increased expression of HCAR2 mRNA] (PMID 28003376)
- Protein Kinase Inhibitors inhibits the reaction [gardiquimod results in decreased expression of HEBP1 mRNA] (PMID 28003376)
- Protein Kinase Inhibitors inhibits the reaction [gardiquimod results in increased expression of HEG1 mRNA] (PMID 28003376)
- Protein Kinase Inhibitors inhibits the reaction [gardiquimod results in increased expression of HERC2P4 mRNA] (PMID 28003376)
- Protein Kinase Inhibitors inhibits the reaction [gardiquimod results in decreased expression of HLA-DMB mRNA] (PMID 28003376)
- Protein Kinase Inhibitors inhibits the reaction [gardiquimod results in increased expression of HLX mRNA] (PMID 28003376)
- Protein Kinase Inhibitors inhibits the reaction [tricarbonyldichlororuthenium (II) dimer results in increased expression of HMOX1 mRNA] (PMID 26385185)
- Protein Kinase Inhibitors inhibits the reaction [tricarbonyldichlororuthenium (II) dimer results in increased expression of HMOX1 protein] (PMID 26385185)
- Protein Kinase Inhibitors inhibits the reaction [gardiquimod results in increased expression of HYCC1 mRNA] (PMID 28003376)
- Protein Kinase Inhibitors inhibits the reaction [gardiquimod results in increased expression of IFI27 mRNA] (PMID 28003376)
- [Prednisolone results in increased susceptibility to Protein Kinase Inhibitors] inhibits the reaction [Antigens, Viral results in increased expression of IFIT1 mRNA] (PMID 28003376)
- [Prednisolone results in increased susceptibility to Protein Kinase Inhibitors] inhibits the reaction [CpG ODN 2216 results in increased expression of IFIT1 mRNA] (PMID 28003376)
- [Protein Kinase Inhibitors results in increased susceptibility to Prednisolone] inhibits the reaction [Antigens, Viral results in increased expression of IFIT1 mRNA] (PMID 28003376)
- [Protein Kinase Inhibitors results in increased susceptibility to Prednisolone] inhibits the reaction [CpG ODN 2216 results in increased expression of IFIT1 mRNA] (PMID 28003376)
- Protein Kinase Inhibitors inhibits the reaction [gardiquimod results in increased expression of IFNA1 mRNA] (PMID 28003376)
- Protein Kinase Inhibitors inhibits the reaction [gardiquimod results in increased expression of IFNA10 mRNA] (PMID 28003376)
- Protein Kinase Inhibitors inhibits the reaction [gardiquimod results in increased expression of IFNA16 mRNA] (PMID 28003376)
- Protein Kinase Inhibitors inhibits the reaction [gardiquimod results in increased expression of IFNA5 mRNA] (PMID 28003376)
- Protein Kinase Inhibitors inhibits the reaction [gardiquimod results in increased expression of IFNG mRNA] (PMID 28003376)
- Protein Kinase Inhibitors inhibits the reaction [IL18 protein results in increased expression of IFNG protein] (PMID 28003376)
- Protein Kinase Inhibitors inhibits the reaction [gardiquimod results in increased expression of IFNLR1 mRNA] (PMID 28003376)
- [Protein Kinase Inhibitors results in decreased activity of IRAK4 protein] inhibits the reaction [resiquimod results in increased phosphorylation of IKBKB protein] (PMID 28924041)
- Protein Kinase Inhibitors inhibits the reaction [gardiquimod results in increased expression of IKZF1 mRNA] (PMID 28003376)
- Protein Kinase Inhibitors inhibits the reaction [gardiquimod results in increased expression of IL10 mRNA] (PMID 28003376)
- Protein Kinase Inhibitors inhibits the reaction [gardiquimod results in increased expression of IL12B mRNA] (PMID 28003376)
- Protein Kinase Inhibitors inhibits the reaction [gardiquimod results in decreased expression of IL13RA1 mRNA] (PMID 28003376)
- Protein Kinase Inhibitors inhibits the reaction [Antigens, Bacterial results in increased expression of IL6 protein] (PMID 28003376)
- Protein Kinase Inhibitors inhibits the reaction [gardiquimod results in increased expression of IL6 mRNA] (PMID 28003376)
- Protein Kinase Inhibitors inhibits the reaction [gardiquimod results in increased expression of IL6 protein] (PMID 28003376)
- Protein Kinase Inhibitors inhibits the reaction [lipoteichoic acid results in increased expression of IL6 protein] (PMID 28003376)
- [Protein Kinase Inhibitors results in decreased activity of IRAK4 protein] inhibits the reaction [resiquimod results in increased expression of IL6 protein] (PMID 28924041)
- [Protein Kinase Inhibitors results in decreased activity of IRAK4 protein] inhibits the reaction [resiquimod promotes the reaction [IRF5 protein binds to TNF promoter]] (PMID 28924041)
- [Protein Kinase Inhibitors results in decreased activity of IRAK4 protein] inhibits the reaction [resiquimod results in increased expression of TNF protein] (PMID 28924041)
- Protein Kinase Inhibitors results in decreased phosphorylation of and results in decreased activity of IRAK4 protein (PMID 28924041)
- Protein Kinase Inhibitors inhibits the reaction [gardiquimod results in increased expression of IRF8 mRNA] (PMID 28003376)
- Protein Kinase Inhibitors inhibits the reaction [gardiquimod results in decreased expression of ITGAX mRNA] (PMID 28003376)
- Protein Kinase Inhibitors inhibits the reaction [gardiquimod results in increased expression of ITPKC mRNA] (PMID 28003376)
- Protein Kinase Inhibitors inhibits the reaction [gardiquimod results in decreased expression of JAML mRNA] (PMID 28003376)
- Protein Kinase Inhibitors inhibits the reaction [gardiquimod results in decreased expression of KCNE3 mRNA] (PMID 28003376)
- Protein Kinase Inhibitors inhibits the reaction [gardiquimod results in decreased expression of KCNJ15 mRNA] (PMID 28003376)
- Protein Kinase Inhibitors inhibits the reaction [gardiquimod results in increased expression of KCNN4 mRNA] (PMID 28003376)
- Protein Kinase Inhibitors inhibits the reaction [gardiquimod results in increased expression of KCTD12 mRNA] (PMID 28003376)
- Protein Kinase Inhibitors inhibits the reaction [gardiquimod results in increased expression of L3MBTL3 mRNA] (PMID 28003376)
- Protein Kinase Inhibitors inhibits the reaction [gardiquimod results in increased expression of LAG3 mRNA] (PMID 28003376)
- Protein Kinase Inhibitors inhibits the reaction [gardiquimod results in increased expression of LAIR1 mRNA] (PMID 28003376)
- Protein Kinase Inhibitors inhibits the reaction [gardiquimod results in increased expression of LAMP3 mRNA] (PMID 28003376)
- Protein Kinase Inhibitors inhibits the reaction [gardiquimod results in decreased expression of LCK mRNA] (PMID 28003376)
- Protein Kinase Inhibitors inhibits the reaction [gardiquimod results in increased expression of LDLRAD3 mRNA] (PMID 28003376)
- Protein Kinase Inhibitors inhibits the reaction [gardiquimod results in increased expression of LILRA5 mRNA] (PMID 28003376)
- Protein Kinase Inhibitors inhibits the reaction [gardiquimod results in decreased expression of LPXN mRNA] (PMID 28003376)
- Protein Kinase Inhibitors inhibits the reaction [gardiquimod results in increased expression of LRG1 mRNA] (PMID 28003376)
- Protein Kinase Inhibitors inhibits the reaction [gardiquimod results in decreased expression of MANBA mRNA] (PMID 28003376)
- Protein Kinase Inhibitors inhibits the reaction [Doxorubicin results in increased expression of MAP3K20 protein] (PMID 29105997)
- Protein Kinase Inhibitors inhibits the reaction [MAP3K20 protein results in increased expression of RELA protein] (PMID 29105997)
- Protein Kinase Inhibitors inhibits the reaction [MAP3K20 protein results in increased expression of RELA protein modified form] (PMID 29105997)
- Protein Kinase Inhibitors inhibits the reaction [gardiquimod results in increased expression of MAP3K5 mRNA] (PMID 28003376)
- Protein Kinase Inhibitors inhibits the reaction [gardiquimod results in increased expression of MAP3K8 mRNA] (PMID 28003376)
- Protein Kinase Inhibitors inhibits the reaction [Hexachlorobenzene results in increased phosphorylation of MAPK1 protein] (PMID 26358519)
- [Protein Kinase Inhibitors results in decreased activity of MAPK14 protein] inhibits the reaction [taiwanin E results in decreased expression of MMP2 mRNA] (PMID 27807932)
- [Protein Kinase Inhibitors results in decreased activity of MAPK14 protein] inhibits the reaction [taiwanin E results in decreased expression of MMP2 protein] (PMID 27807932)
- [Protein Kinase Inhibitors results in decreased activity of MAPK14 protein] inhibits the reaction [taiwanin E results in decreased expression of MMP9 mRNA] (PMID 27807932)
- [Protein Kinase Inhibitors results in decreased activity of MAPK14 protein] inhibits the reaction [taiwanin E results in decreased expression of MMP9 protein] (PMID 27807932)
